EGR3 (Homo sapiens): relations recorded in Comparative Toxicogenomics Database
Gene-to-gene relations here were derived automatically, often by joining two papers through a shared chemical. They need not mean that one gene acts on the other.

EGR3 changes the state of FOXO3 [PMID 23673518].
EGR3 has its expression controlled by EGF [PMID 24758408]; ESR1 [PMID 33405908]; IGF1; IGF1R [PMID 29330302]; INSR [PMID 29330302]; NOG [PMID 27188386].
EGR3 is affected by (-)-demecolcine [PMID 23649840]; 15-acetyldeoxynivalenol [PMID 23792671]; 17beta-estradiol [PMID 15159206, 15223131, 15913882, 19619570, 20660070, 21185374 and 8 more]; 2,3,7,8-tetrachlorodibenzodioxine [PMID 17517823, 19619570, 19933214]; AP20187 [PMID 29330302]; Arsenic [PMID 32525701, 33047385]; Arsenic Trioxide [PMID 26705709]; Copper [PMID 31162603]; Delta(9)-tetrahydrocannabinol [PMID 29691375]; Enterolactone [PMID 19167446]; Licochalcone B [PMID 33647349]; N(alpha)-methyl-L-tryptophan [PMID 31054353]; Nonylphenol [PMID 15159206]; Octicizer [PMID 35503735]; Resveratrol [PMID 19167446]; S-(1,2-dichlorovinyl)-L-cysteine [PMID 35811015]; Vincristine [PMID 23649840]; afimoxifene [PMID 21233418]; alkane [PMID 21990342]; all-trans-retinoic acid [PMID 15498508, 33167477]; antimonite [PMID 32076005]; arsenite(3-) [PMID 22959463, 31646340, 32076005]; bathocuproine disulfonic acid [PMID 15477007]; benzene [PMID 19162166, 20359517]; benzo[a]pyrene [PMID 27901495].
EGR3 is affected by benzo[a]pyrene diol epoxide I [PMID 20382639]; bexarotene [PMID 17178900]; bis(2-ethylhexyl) phthalate [PMID 31163220]; bisphenol A [PMID 15159206, 15223131, 28711546, 30951980]; cadmium atom [PMID 31646340, 35301059]; calcitriol [PMID 16002434]; chelator [PMID 31162603]; clomiphene [PMID 26865669]; copper(II) sulfate [PMID 19549813]; coumestrol [PMID 19167446]; crocidolite asbestos [PMID 25351596]; curcumin [PMID 17499312]; dichloromethane [PMID 20359517]; diethylstilbestrol [PMID 15159206, 26865669]; divanadium pentaoxide [PMID 17459161]; dorsomorphin [PMID 27188386]; ellagic acid [PMID 12002526]; entinostat [PMID 26272509, 27188386]; estriol [PMID 15159206]; estrogen [PMID 21233418]; estrone [PMID 15159206, 26865669]; ethylbenzene [PMID 20359517]; formaldehyde [PMID 20655997, 28937961]; fulvestrant [PMID 26865669, 31646340]; genistein [PMID 15159206, 26865669].
EGR3 is affected by hexestrol [PMID 26865669]; hydroquinone [PMID 31256213]; isotretinoin [PMID 20436886]; ivermectin [PMID 33405908]; leflunomide [PMID 28988120]; lipopolysaccharide [PMID 35811015]; masoprocol [PMID 18491370]; mestranol [PMID 26865669]; methoxychlor [PMID 15159206]; methylmercury chloride [PMID 23179753, 26272509]; o-xylene [PMID 20359517]; ozone [PMID 35430440]; perfluorobutanesulfonic acid [PMID 33111528]; perfluorobutyric acid [PMID 33111528]; perfluorohexanesulfonic acid [PMID 33111528]; perfluorooctane-1-sulfonic acid [PMID 33111528]; perfluoropentanoic acid [PMID 33111528]; phenylmercury acetate [PMID 27188386]; picropodophyllotoxin [PMID 16166596, 23143138, 23673518]; poly(amido amine) [PMID 23806026]; progesterone [PMID 20660070]; pyrrolidine dithiocarbamate [PMID 15477007]; quercetin [PMID 21632981]; raloxifene hydrochloride [PMID 21185374, 26865669]; silicon dioxide [PMID 22300531, 23221170, 23806026, 25351596].
EGR3 is affected by sirolimus [PMID 16227402]; tamibarotene [PMID 15498508]; toluene [PMID 20359517]; triadimefon [PMID 26705709]; trichloroethene [PMID 20359517, 33387578]; trichostatin A [PMID 24935251, 26705709]; tungsten molecular entity [PMID 28666766]; valproic acid [PMID 23179753, 24383497, 24935251, 25192806, 25979313, 28001369 and 1 more].